Reported coagulation pathway variations in African Americans
Coagulation Status and Venous Thromboembolism Risk in African Americans: A Potential Risk Factor in COVID-19. Galit H. Frydman, et al. Clin Appl Thromb Hemost. 2020 Jan-Dec;26:1076029620943671. PMC7383642, Figure 1

Reported coagulation pathway variations in African Americans. Schematic of the coagulation pathway with specific variations in the African American population. Green indicates increased levels, red indicates decreased levels, and blue indicates possible genetic variants. * Note: This is not an exhaustive list of all factors that may affect coagulation in this population, such as sickle cell disease or systemic lupus erythematosus.

Possible Homo sapiens genes, matched automatically to the figure's text: VWF, PLG, FDPS
